MNXR132860: cytokinin dehydrogenase

Reaction: Reduced acceptor + 3-methyl-2-butenal + adenine = daphnoretin + N(6)-dimethylallyladenine + H2O
Not balanced or not checked.
Compounds:
- Reduced acceptor (MNXM1102420; sabiorkM:3063)
- 3-methyl-2-butenal (MNXM1359; chebi:15825), C5H8O, charge 0, SMILES CC(C)=CC=O
- adenine (MNXM168; chebi:16708), C5H5N5, charge 0, SMILES NC1=C2N=CNC2=NC=N1
- daphnoretin (MNXM48757; chebi:4324), C19H12O7, charge 0, SMILES COC1=CC2=C(C=C1O)OC(=O)C(OC1=CC3=C(C=CC(=O)O3)C=C1)=C2
- N(6)-dimethylallyladenine (MNXM727256; chebi:17660), C10H13N5, charge 0, SMILES CC(C)=CCNC1=C2N=CNC2=NC=N1
- H2O (WATER; mnx:WATER), H2O, charge 0, SMILES [H]O[H]
EC numbers: 1.5.99.12 (cytokinin dehydrogenase)

The same reaction in each source database:
- SABIO-RK 6662: H2O + N6-(delta2-Isopentenyl)-adenine + Daphnoretin = Adenine + Reduced acceptor + 3-Methylbut-2-enal
